# RBP5
Organism: Homo sapiens

Complexes listed under this subunit:
RBP5 x2 [PDB; PDB:1ggl, PDB:9bcb, PDB:6e5w]